Caption: Metabolism of (S)-nicotine and (S)-NNN by this pathway are similar, yet lead to drastically different results. The red atoms in the structures are the different functional groups that explain the results. For NNN, after 5'-hydroxylation by CYP2A6 or CYP2A13, the properties of the N-N=O group in 5'-hydroxyNNN cause immediate transformation to the DNA damaging diazohydroxide intermediate illustrated, leading to DNA adducts and cancer. In contrast, the highlighted N-CH3 group of nicotine does not have this effect, but rather is further oxidized to the innocuous compound (S)-cotinine, which is stable and is excreted in urine. (Brackets indicate unstable intermediates).
Paper: Smokeless Tobacco and Cigarette Smoking: Chemical Mechanisms and Cancer Prevention. Stephen S. Hecht, et al. Nat Rev Cancer. ;22(3):143-155. PMC9308447, F3
Pathway figure: Metabolism of (S)-nicotine and (S)-NNN by 5'-hydroxylation
